Relations of Homo sapiens IDO2 in HumanCyc, through Pathway Commons
The pairs below are inferred automatically from reactions and complexes. Any citations are for those, not for the pair itself.

IDO2 catalyses a step that follows the step catalysed by SLC3A2 [PMID 17671174]; SLC7A5 [PMID 17671174]; SLC7A8 [PMID 17671174].